Reaction: sucrose:(1->6)-alpha-D-glucan 2-alpha-D-glucosyl-transferase
KEGG reaction R12528

Equation
Sucrose + Dextran <=> D-Fructose + (1->6)-alpha-D-Glucan containing a (1->2)-alpha-D-glucose branch

Compounds
- Sucrose (C00089, C12H22O11)
- D-Fructose (C00095, C6H12O6)
- Dextran (C00372, (C12H20O10)n)
- (1->6)-alpha-D-Glucan containing a (1->2)-alpha-D-glucose branch (C22230)

Enzymes
- alpha-(1->2) branching sucrase (EC 2.4.1.373)
